Drug: Fluocinonide (JP19/USP/INN)
KEGG drug D00325
Also called: Lidex (TN); Vanos (TN)

## Properties
Formula: C26H32F2O7
Exact mass: 494.2116
Mol weight: 494.52

## Efficacy
Anti-inflammatory, Glucocorticoid receptor agonist

## Targets
NR3C1 (GR)

## Pathways of the targets
Neuroactive ligand-receptor interaction (hsa04080)

## Class
Anti-inflammatory
DG01955  Corticosteroid
DG02068  Glucocorticoid
Dermatological agent
DG03243  Atopic dermatitis agent

## Products
FLUOCINONIDE (A-S Medication Solutions), FLUOCINONIDE (A-S Medication Solutions), FLUOCINONIDE (A-S Medication Solutions), FLUOCINONIDE (A-S Medication Solutions), FLUOCINONIDE (Asclemed USA), FLUOCINONIDE (Asclemed USA), FLUOCINONIDE (Bryant Ranch Prepack), FLUOCINONIDE (Bryant Ranch Prepack), FLUOCINONIDE (Bryant Ranch Prepack), FLUOCINONIDE (Bryant Ranch Prepack), FLUOCINONIDE (Bryant Ranch Prepack), FLUOCINONIDE (Bryant Ranch Prepack), FLUOCINONIDE (Bryant Ranch Prepack), FLUOCINONIDE (Bryant Ranch Prepack), FLUOCINONIDE (Bryant Ranch Prepack), FLUOCINONIDE (Bryant Ranch Prepack), FLUOCINONIDE (Bryant Ranch Prepack), FLUOCINONIDE (Bryant Ranch Prepack), FLUOCINONIDE (Cosette Pharmaceuticals), FLUOCINONIDE (Cosette Pharmaceuticals), FLUOCINONIDE (E. Fougera & Co. a division of Fougera Pharmaceuticals), FLUOCINONIDE (Encube Ethicals), FLUOCINONIDE (Encube Ethicals), FLUOCINONIDE (Glenmark Pharmaceuticals), FLUOCINONIDE (Lupin Pharmaceuticals), FLUOCINONIDE (Macleods Pharmaceuticals Limited), FLUOCINONIDE (NorthStar RxLLC), FLUOCINONIDE (Novel Laboratories), FLUOCINONIDE (NuCare Pharmaceuticals), FLUOCINONIDE (NuCare Pharmaceuticals), FLUOCINONIDE (NuCare Pharmaceuticals), FLUOCINONIDE (NuCare Pharmaceuticals), FLUOCINONIDE (NuCare Pharmaceuticals), FLUOCINONIDE (Padagis Israel Pharmaceuticals), FLUOCINONIDE (Preferred Pharmaceuticals), FLUOCINONIDE (Preferred Pharmaceuticals), FLUOCINONIDE (QUAGEN PHARMACEUTICALS LLC), FLUOCINONIDE (Saptalis Pharmaceuticals), FLUOCINONIDE (Sun Pharmaceutical Industries), FLUOCINONIDE (Sun Pharmaceutical Industries), FLUOCINONIDE (Sun Pharmaceutical Industries), FLUOCINONIDE (Sun Pharmaceutical Industries), FLUOCINONIDE (Teva Pharmaceuticals USA), FLUOCINONIDE (Viona Pharmaceuticals), FLUOCINONIDE (Xiromed LLC), FLUOCINONIDE (Zydus Lifesciences Limited), FLUOCINONIDE (Zydus Lifesciences Limited), FLUOCINONIDE (Zydus Pharmaceuticals USA), FLUOCINONIDE CREAM (Amneal Pharmaceuticals NY LLC)

## Classification
Anatomical Therapeutic Chemical (ATC) classification > C CARDIOVASCULAR SYSTEM > C05 VASOPROTECTIVES > C05A AGENTS FOR TREATMENT OF HEMORRHOIDS AND ANAL FISSURES FOR TOPICAL USE > C05AA Corticosteroids > C05AA11 Fluocinonide
Anatomical Therapeutic Chemical (ATC) classification > D DERMATOLOGICALS > D07 CORTICOSTEROIDS, DERMATOLOGICAL PREPARATIONS > D07A CORTICOSTEROIDS, PLAIN > D07AC Corticosteroids, potent (group III) > D07AC08 Fluocinonide
USP drug classification > Dermatological Agents > Dermatitis and Pruitus Agents > Glucocorticoids, High Potency > Fluocinonide
Therapeutic category of drugs in Japan > 2  Agents affecting individual organs > 26  Epidermides > 264  Analgesics, anti-itchings, astringents, anti-inflammatory agents > 2646  Adrenocorticotropic hormones
Drug groups > Anti-inflammatory > DG01955  Corticosteroid > DG02068  Glucocorticoid
Drug groups > Dermatological agent > DG03243  Atopic dermatitis agent
Drug classes > Anti-inflammatory > DG01955  Corticosteroid
Drug classes > Dermatological agent > DG03243  Atopic dermatitis agent
Target-based classification of drugs > Nuclear receptors > Estrogen like receptors > 3-Ketosteroid receptor > NR3C1 (GR)
Drugs listed in the Japanese Pharmacopoeia > Chemicals
Topical steroids potency [br08317.html] > Classification in the USA
Topical steroids potency [br08317.html] > Classification in Japan

## Comment
Same as: C07007
Therapeutic category: 2646
ATC code: C05AA11 D07AC08
Product: D00325<JP/US>

## Cross-references
CAS: 356-12-7
PubChem: 7847391
ChEBI: 5109
LigandBox: D00325
J-GLOBAL: J2.036B
